UPR pathway highlighting gene‐expression differences between the low‐risk and high‐risk PSC clusters
A Fibrosis‐Independent Hepatic Transcriptomic Signature Identifies Drivers of Disease Progression in Primary Sclerosing Cholangitis. Yevgeniy Gindin, et al. Hepatology. 2021 Mar;73(3):1105-1116. PMC8048608, F3

UPR pathway highlighting gene‐expression differences between the low‐risk and high‐risk PSC clusters. The nodes in the pathway are shaded proportional to the P value of differential gene expression between low‐risk and high‐risk PSC clusters. Genes with smaller P values are darker. Differentially expressed genes associated with this pathway are provided in the table as an inset. The pathway diagram was generated using Ingenuity Pathway Analysis. Abbreviations: ASK1, mitogen‐activated protein kinase kinase kinase 5; ATF4, activating transcription factor 4; ATF6, activating transcription factor 6; BCL2, BCL2 apoptosis regulator; BIP, heat shock protein family A (Hsp70) member 5; c/EBP, CCAAT Enhancer Binding Protein Beta; CALR, calreticulin; CANX, calnexin; CHOP, DNA damage inducible transcript 3; EDEM, ER degradation enhancing alpha‐mannosidase like protein 1; EIF2α, eukaryotic translation initiation factor 2A; ERO1‐Lβ, endoplasmic reticulum oxidoreductase 1 beta; GADD34, protein phosphatase 1 regulatory subunit 15A; GRP94, heat shock protein 90 beta family member 1; INSIG1, insulin induced gene 1; IRE1, endoplasmic reticulum to nucleus signaling 1; JNK1, mitogen‐activated protein kinase 8; MBTPS, membrane bound transcription factor peptidase; MKK7, mitogen‐activated protein kinase kinase 7; NRF2, "nuclear factor, erythroid 2 like 2"; P58IPK, DnaJ heat shock protein family (Hsp40) member C3; PDI, protein disulfide isomerase; PERK, eukaryotic translation initiation factor 2 alpha kinase 3; PPARγ, peroxisome proliferator activated receptor gamma; SCAP, SREBF chaperone; SREBP, sterol regulatory element binding transcription factor; TRAF2, TNF receptor associated factor 2; XBP1, X‐box binding protein 1.

Possible Homo sapiens genes, matched automatically to the figure's text: SCAP, TRAF2, ATF6, XBP1, ATF4, CANX, CALR, BCL2, AMFR, SEL1L, OS9, VCP, HSPH1, EIF2A, TRAF3
Possible Mus musculus genes, matched automatically to the figure's text: Scap, Traf2, Atf6, Xbp1, Atf4, Canx, Calr, Pd, Bcl2, Amfr, Sel1l, Os, Os9, Vcp, Hsph1, Eif2a, Traf3
